PHYH (Homo sapiens): relations recorded in Recon X
Pathway Commons derived these pairs by rule from the database's reactions. Any PMIDs belong to those reactions, and may not test the pair.

PHYH catalyses a step that follows the step catalysed by ABCD3 [PMID 8954107, 9326940, 11356164]; IDH1 [PMID 8954107, 9326940, 9565335, 9866202, 10521434, 10767344 and 5 more]; IDH2 [PMID 11969, 8954107, 9326940, 9565335, 9866202, 10767344 and 2 more]; SCP2 [PMID 1703300, 8954107, 9326940]; SLC27A2 [PMID 8954107, 9326940, 10198260, 10767344, 11356164, 11555634 and 3 more].
PHYH catalyses a step that precedes the step catalysed by ALDH3A2 [PMID 8144536, 8954107, 9326940, 11356164, 11591435]; HACL1 [PMID 8144536, 8954107, 9166898, 9326940, 10468558, 10767344 and 6 more].
PHYH controls consumption of 2-oxoglutarate(2-) [PMID 8954107, 9326940, 9565335, 10767344, 11555634, 16186124 and 1 more]; phytanoyl-CoA(4-) [PMID 8954107, 9326940].
PHYH controls production of 2-hydroxyphytanoyl-CoA(4-) [PMID 8954107, 9326940, 9565335]; succinate(2-) [PMID 8954107, 9326940, 9565335, 10767344, 11555634, 16186124 and 1 more].